erythritol biosynthesis I

Organisms with evidence: not recorded in this copy
Source: MetaCyc
The source copy stores no step order; order and directions below are inferred from shared metabolites.

Identifier: PWY-8372
Pathway class: Erythritol Biosynthesis
Expected taxonomic range: Archaea; Bacteria

Steps:
1. D-erythrose 4-phosphate + NADPH + H+ => D-erythritol 4-phosphate + NADP+ (EC 1.1.1.2; RXN-23188)
   enzyme: erythritol 4-phosphate dehydrogenase, gene not recorded
2. D-erythritol 4-phosphate + H2O => erythritol + phosphate (EC 3.1.3.-; RXN-23189)
   enzyme: D-erythritol 4-phosphate phosphatase, gene not recorded
